Pyridoxal 5'-phosphate biosynthesis in Mycobacterium bovis (strain BCG / Pasteur 1173P2)

Class: Cofactor biosynthesis

Member: Pyridoxal 5'-phosphate synthase subunit PdxS, gene pdxS (BCG_2631c), UniProt A1KLV6, EC 4.3.3.6
  aldehydo-D-ribose 5-phosphate + D-glyceraldehyde 3-phosphate + L-glutamine = pyridoxal 5'-phosphate + L-glutamate + phosphate + 3 H2O + H(+) [RHEA:31507]
  Function: Catalyzes the formation of pyridoxal 5'-phosphate from ribose 5-phosphate (RBP), glyceraldehyde 3-phosphate (G3P) and ammonia. The ammonia is provided by the PdxT subunit. Can also use ribulose 5-phosphate and dihydroxyacetone phosphate as substrates, resulting from enzyme-catalyzed isomerization of RBP and G3P, respectively.
  Evidence for the pathway: by sequence model
Member: Pyridoxal 5'-phosphate synthase subunit PdxT, gene pdxT (BCG_2629c), UniProt A1KLV4, EC 4.3.3.6, 3.5.1.2
  aldehydo-D-ribose 5-phosphate + D-glyceraldehyde 3-phosphate + L-glutamine = pyridoxal 5'-phosphate + L-glutamate + phosphate + 3 H2O + H(+) [RHEA:31507]
  L-glutamine + H2O = L-glutamate + NH4(+) [RHEA:15889]
  Evidence for the pathway: by sequence model
